Causal activity model. Organism: Danio rerio.

1. activity of tfap2a [PMID 38063857]
   is causally upstream of or within cartilage development [PMID 38063857]
2. activity of tfap2a [PMID 38063857]
   is causally upstream of or within cranial skeletal system development [PMID 38063857]
3. activity of alx3 [PMID 38063857]
   is causally upstream of or within cartilage development [PMID 38063857]
4. activity of alx3 [PMID 38063857]
   is causally upstream of or within cranial skeletal system development [PMID 38063857]
Other statements:
- alx3
- cartilage development
- cranial skeletal system development
- molecular_function
- tfap2a

Gene products: alx3, tfap2a

Model: Cartilage development enabled by tfap2a and alx3 Drer